Possible Homo sapiens genes, matched automatically to the figure's text: MAP4K3, GMDS, MAN2B1

Caption: De novo biosynthetic pathway of GDP-l-fucose. Glk glucokinase, ManB phosphomannomutase, ManC mannose-1-phosphate guanyltransferase, Gmd GDP-d-mannose-4,6-dehydratase, WcaG GDP-4-keto-6-deoxymannose-3,5-epimerase-4-reductase
Paper: Cell-free enzymatic synthesis of GDP-l-fucose from mannose. Weiyang Wang, et al. AMB Express. 2019;9:74. PMC6536560, F1
Pathway figure: De novo biosynthetic pathway of GDP-l-fucose
